Reaction: a quinol + 3-dehydroquinate = L-quinate + a quinone
Mass and charge balanced.

The same reaction in each source database:
- Rhea: L-quinate + a quinone = 3-dehydroquinate + a quinol

Names: quinate/shikimate dehydrogenase (quinone)
EC numbers: 1.1.5.8 (quinate/shikimate dehydrogenase (quinone))
Source identifiers: Rhea 23672
MetaNetX MNXR166292
